Regulon: NsrR regulon
Species: Polaromonas sp. JS666
Database: RegPrecise 3
Biological process: Nitrosative stress response
Effector: Nitric oxide
Regulator family: Rrf2
Regulator locus tag: Bpro_4724
Regulog: NsrR - Comamonadaceae
Regulator type: Transcription factor
Regulation mode: repressor
Size: 1 genes in 1 operons
Method: comparative genomics reconstruction; positions are relative to the first gene's start codon

Regulated operons:
- PF10006. Site: GGTGCATCTCAAATACACC at -58 (score 4.8). Genes: PF10006 (Bpro_4720): hypothetical protein.
